Organism: Homo sapiens
Source: UniProt tissue, tissue

Members (22):
1. ADA2, ANGPTL4, AZGP1, BCHE, BDNF, CLU, CPQ, DEFB1, ENPP2, F9, FGA, FGB, FGG, GDF2, LCAT, LPL, PLA2G15, RBP4, SERPINF1, SLPI, TEK, ZBED3

Category: Blood plasma